Regulated entity: KRT14
Type: protein
Organism: Homo sapiens
Identifier: P02533
Protein name: Keratin, type I cytoskeletal 14

Curated causal relations that act on it:
UV stress (stimulus) up-regulates KRT14 (indirect).
  Evidence (PMID 11875647; Homo sapiens): UVB increases keratin 5 and keratin 14 expression through direct activation of the EGF receptor in SVHK.

EGFR (Epidermal growth factor receptor) increases the expression of KRT14 by transcriptional regulation (indirect).
  Evidence (PMID 11875647; Homo sapiens; Regulation of expression): UVB increases keratin 5 and keratin 14 expression through direct activation of the EGF receptor in SVHK.

PRL (Prolactin) increases the expression of KRT14 by transcriptional regulation (indirect).
  Evidence (PMID 20103718; Homo sapiens, keratinocyte; Regulation): PRL up-regulated expression of keratins K5 and K14 and the epithelial stem cell-associated keratins K15 and K19 in organ-cultured HFs and/or isolated HF keratinocytes.

CRH (Corticotropin-releasing hormone) represses the expression of KRT14 by transcriptional regulation.
  Evidence (PMID 15468147; Homo sapiens; Regulation): CRH stimulated the expression of cytokeratin 1 and involucrin, and inhibited cytokeratin 14 on both mRNA and protein levels.